H3C1 (Homo sapiens): relations recorded in Comparative Toxicogenomics Database
This database curates links between chemicals and genes. Its gene-to-gene pairs are inferred by rule, often only because both genes are linked to the same chemical, so the cited papers may not show a direct effect.

H3C1 is affected by 2,3,7,8-tetrachlorodibenzodioxine [PMID 26159488]; CGP 52608 [PMID 28238834]; Lactic Acid [PMID 30851411]; Licochalcone B [PMID 33647349]; N(alpha)-methyl-L-tryptophan [PMID 31054353]; N-Nitrosopyrrolidine [PMID 32234424]; Nicotine [PMID 35929799]; O-methyleugenol [PMID 32234424]; all-trans-retinoic acid [PMID 7501971, 17185360, 17428788, 17761849, 17851529, 22879880 and 3 more]; benzene [PMID 19162166]; benzo[a]pyrene [PMID 27901495, 32234424, 33044785]; berberine [PMID 27311644]; bisphenol A [PMID 29275510]; cadmium atom [PMID 35301059]; calcitriol [PMID 21592394]; cannabidiol [PMID 33244087]; diazinon [PMID 22964155]; dimethylarsinous acid [PMID 23876855]; dioxygen [PMID 26516004]; doxorubicin [PMID 29803840]; endosulfan [PMID 26159488]; folic acid [PMID 24657277]; formaldehyde [PMID 20655997]; iron dichloride [PMID 35984750]; leflunomide [PMID 28988120].
H3C1 is affected by methotrexate [PMID 24657277]; methylarsonous acid [PMID 23876855]; methylisothiazolinone [PMID 31629900]; phenethyl isothiocyanate [PMID 26678675]; sodium arsenite [PMID 23876855, 34032870]; testosterone [PMID 21592394]; versicolorin A [PMID 32106047].
H3C1 is in a complex with RORA.